Possible Homo sapiens genes, matched automatically to the figure's text: HSD11B2, CYP17A1, HSD3B1, HSD17B3, HSD17B1

Caption: Diagram shows a likely pathway for the synthesis of the two main sex steroids in zebrafish, 17ß-estradiol (E2; female) and 11-ketotestosterone (male), starting from cholesterol. Enzymes that catalyze each step are shown, with color indicating sex-specific expression. For example, Cyp17a1 is expressed in both males and females, while Cyp19a1a and Hsd17b1 are female-specific while Hsd17b3 and Cyp11c1 are male-specific.
Paper: Single-cell transcriptome reveals insights into the development and function of the zebrafish ovary. Yulong Liu, et al. eLife. 2022;11:e76014. PMC9191896, F9
Pathway figure: Pathway for sex hormone synthesis in the juvenile zebrafish
